CADM3 (Homo sapiens): relations recorded in Comparative Toxicogenomics Database
This database curates links between chemicals and genes. Its gene-to-gene pairs are inferred by rule, often only because both genes are linked to the same chemical, so the cited papers may not show a direct effect.

CADM3 has its state changed by ABCB1 [PMID 25728017, 28903495]; ALAD [PMID 16341691, 19515364, 20510440, 28903495, 30025905, 30081045]; ALDH2 [PMID 28212632, 28903495]; BACH1 [PMID 28903495, 36096218]; GCLM [PMID 25728017, 28903495]; GSTT1 [PMID 25728017, 28903495]; HECTD4 [PMID 28212632, 28903495]; MT2A [PMID 22005883, 28903495]; MYL2 [PMID 28212632, 28903495]; SLC11A2 [PMID 25483413, 28903495]; SLC4A7 [PMID 17687451, 28903495]; STIM1 [PMID 24953315, 28903495]; TRPC1 [PMID 24953315, 28903495]; VDR [PMID 19515364, 20692022, 23433214, 28903495].
CADM3 is affected by Arsenic [PMID 25304211]; aflatoxin B1 [PMID 27153756, 30157460]; benzo[a]pyrene [PMID 27901495]; cadmium atom [PMID 21120746]; calcitriol [PMID 26485663]; cobalt dichloride [PMID 19320972]; fonofos [PMID 22847954]; formaldehyde [PMID 28937961]; lead(0) [PMID 28903495]; parathion [PMID 22847954]; pentanal [PMID 26079696]; potassium chromate [PMID 22714537]; sodium arsenite [PMID 29301061]; terbufos [PMID 22847954]; thimerosal [PMID 27188386]; trichostatin A [PMID 24935251]; valproic acid [PMID 23179753, 25979313, 27188386]; vorinostat [PMID 27188386].